EC 2.7.7.7: DNA-directed DNA polymerase (BRENDA) (part 23 of 26)
Reaction: a 2'-deoxyribonucleoside 5'-triphosphate + DNAn = diphosphate + DNAn+1

Protein in Enterobacteria phage PRD1: enzyme overexpressed in Escherichia coli [Zhu 1994]
Natural substrates and products in Enterobacteria phage PRD1: deoxynucleoside triphosphate + DNAn -> diphosphate + DNAn+1 [Zhu 1994]
Substrates and products in Enterobacteria phage PRD1: deoxynucleoside triphosphate + DNAn -> diphosphate + DNAn+1 (exonuclease 3'--5' activity) [Zhu 1994]; deoxynucleoside triphosphate + DNAn -> diphosphate + DNAn+1 (template specificity, enzyme overexpressed in E. coli) [Zhu 1994]
Inhibitors (-) in Enterobacteria phage PRD1: aphidicolin [Zhu 1994]; dideoxyguanosine triphosphate [Zhu 1994]; K+ (50% inhibition at 270 mM) [Zhu 1994]; KCl [Zhu 1994]; N-ethylmaleimide [Zhu 1994]; NaCl [Zhu 1994]; NH4Cl [Zhu 1994]
kcat in Enterobacteria phage PRD1: 2.5-4 s-1 for deoxynucleoside triphosphate (pH 7.6, 30°C) [Zhu 1994]
Localisation in Enterobacteria phage PRD1: bacteriophage PRD1 enzyme overexpressed in Escherichia coli has a soluble and an insoluble activity indistinguishable by enzymatic properties [Zhu 1994]
Molecular weight in Enterobacteria phage PRD1: 63000 Da (two-dimensional electrophoresis, second dimension: SDS-PAGE) [Zhu 1994]
Purification in Enterobacteria phage PRD1: enzyme overexpressed in Escherichia coli [Zhu 1994]

Protein in Thermus caldophilus: studied in [Park 1993]
Natural substrates and products in Thermus caldophilus: deoxynucleoside triphosphate + DNAn -> diphosphate + DNAn+1 [Park 1993]
Substrates and products in Thermus caldophilus: deoxynucleoside triphosphate + DNAn -> diphosphate + DNAn+1 (exonuclease 5'--3' activity) [Park 1993]; deoxynucleoside triphosphate + DNAn -> diphosphate + DNAn+1 (no exonuclease 3'--5' activity) [Park 1993]
Metals and ions in Thermus caldophilus: Mg2+ (optimal concentration: 12 mM) [Park 1993]; Mn2+ (can partially replace Mg2+ in activation) [Park 1993]
Specific activity in Thermus caldophilus: 28 µmol/min/mg [Park 1993]
Subunits in Thermus caldophilus: monomer (1 * 95000, SDS-PAGE) [Park 1993]
Molecular weight in Thermus caldophilus: 95000 Da (gel filtration, SDS-PAGE) [Park 1993]
pH optimum in Thermus caldophilus: 8.7 [Park 1993]
pH range in Thermus caldophilus: 8.5-8.7 (narrow pH range) [Park 1993]
Temperature optimum in Thermus caldophilus: 75 °C [Park 1993]
pI in Thermus caldophilus: 6.5 [Park 1993]
Thermal stability in Thermus caldophilus: 95 °C (70 min, 50% inactivation) [Park 1993]; 100 °C (5 min, 50% inactivation) [Park 1993]

Protein in Pseudomonas aeruginosa: gene dinB [Sanders 2006]; studied in [Jarvis 2005]
Natural substrates and products in Pseudomonas aeruginosa: the enzyme is responsible for mutagenesis, e.g. UV-induced, in human host cells of lungs of cystic fibrosis patients contributing to morbidity and mortality of these people, with a striking correlation between mutagenesis and the persistence of Pseudomonas aeruginosa, mechanisms of mutagenesis, enzyme regulation, overview, the enzyme is responsible for resistance to to nitrofurazone and 4-nitroquinoline-1-oxide toxification [Sanders 2006]
Substrates and products in Pseudomonas aeruginosa: DNA synthesis on M13Gori single-stranded phage DNA as template DNA [Jarvis 2005]
Metals and ions in Pseudomonas aeruginosa: Mg2+ [Jarvis 2005]
Variants in Pseudomonas aeruginosa: deletion of the dinB gene sensitized Pseudomonas aeruginosa to nitrofurazone and 4-nitroquinoline-1-oxide, consistent with a role for DinB in translesion DNA synthesis over N2-dG adducts, while the UV-inducible mutator phenotype is independent of dinB function [Sanders 2006]; reconstitution of replicase activity by co-expression of essential components of DNA polymerase holoenzyme from Pseudomonas aeruginosa: expression of processivity factor, i.e. beta-subunit, single-stranded DNA-binding protein, a complex containing the polymerase, i.e. alpha-subunit, and exonuclease, i.e. epsilon-subunit, and the essential components of the DnaX complex tau3deltadelta', Pseudomonas aeruginosa alphaepsilon can substitute completely for Escherichia coli polymerase III in Escherichia coli holoenzyme reconstitution assays, addition of purified Escherichia coli chi and psi, components of the DnaX complex, increases the apparent specific activity of the Pseudomonas tau3deltadelta' complex about 10-fold and enables the reconstituted enzyme to function better under physiological salt conditions, overview [Jarvis 2005]
pH optimum in Pseudomonas aeruginosa: 7.5 (assay at) [Jarvis 2005]
Temperature optimum in Pseudomonas aeruginosa: 30 °C (assay at) [Jarvis 2005]
Cloning in Pseudomonas aeruginosa: gene dinB, transcription of the dinB gene is regulated as part of an SOS-like response, overexpression of C-terminally His-tagged wild-type enzyme in Escherichia coli strain BL21(DE3) [Sanders 2006]
Purification in Pseudomonas aeruginosa: recombinant C-terminally His-tagged wild-type enzyme from Escherichia coli strain BL21(DE3) by nickel affinity chromatography to over 95% purity [Sanders 2006]
Names used in Pseudomonas aeruginosa: DNA polymerase IV [Sanders 2006]; the enzyme belongs to the DNA polymerase Y family [Sanders 2006]; DNA polymerase III [Jarvis 2005]; DNA replicase [Jarvis 2005]

Protein in Geobacillus kaustophilus: studied in [Sandalli 2012]
Metals and ions in Geobacillus kaustophilus: Mg2+ (required) [Sandalli 2012]; Mn2+ (activates) [Sandalli 2012]; DNA binding, dNTP binding and catalytic activity of mutant enzyme in the presence of two metal ions, Mg2+ and Mn2+, overview. Amino acid residues D378 and D531 are mainly responsible for the binding of metal chelated substrate dNTP [Sandalli 2012]
Function in Geobacillus kaustophilus: malfunction (abolished catalytic activity of mutant enzyme in the presence of two metal ions, Mg2+ and Mn2+, overview) [Sandalli 2012]; three aspartic acid residues D378, D380 and D531 form the catalytic carboxylate triad in pol E. Amino acid residues D378 and D531 are mainly responsible for the binding of metal chelated substrate dNTP, while D380 is solely responsible for the chemical step of phosphodiester bond formation [Sandalli 2012]
Variants in Geobacillus kaustophilus: D378A (site-directed mutagenesis, the mutant is inactive in presence of Mg2+) [Sandalli 2012]; D378E (site-directed mutagenesis, the mutant is inactive in presence of Mg2+, it shows 35% of maximal activity in presenceof Mn2+) [Sandalli 2012]; D380A (site-directed mutagenesis, the mutant is inactive in presence of Mg2+) [Sandalli 2012]; D380E (site-directed mutagenesis, the mutant is inactive in presence of Mg2+ or Mn2+) [Sandalli 2012]; D531A (site-directed mutagenesis, the mutant is inactive in presence of Mg2+) [Sandalli 2012]; D531E (site-directed mutagenesis, the mutant is inactive in presence of Mg2+, it shows 60% of maximal activity in presenceof Mn2+) [Sandalli 2012]; DNA binding, dNTP binding and catalytic activity of mutant enzyme in the presence of two metal ions, Mg2+ and Mn2+, overview [Sandalli 2012]
Names used in Geobacillus kaustophilus: non-replicative DNA polymerase III [Sandalli 2012]; pol E [Sandalli 2012]

Protein in [Bacillus] caldovelox: studied in [Sellmann 1992]
Natural substrates and products in [Bacillus] caldovelox: deoxynucleoside triphosphate + DNAn -> diphosphate + DNAn+1 [Sellmann 1992]
Metals and ions in [Bacillus] caldovelox: K+ (stimulates) [Sellmann 1992]; K+ (stimulates at 100-200 mM) [Sellmann 1992]; Mg2+ (divalent cation required, Mg2+ or Mn2+) [Sellmann 1992]; Mg2+ (optimal concentration: 5-30 mM) [Sellmann 1992]; Mn2+ (stimulates at 0.4 mM) [Sellmann 1992]; Mn2+ (divalent cation required, Mn2+ or Mg2+) [Sellmann 1992]
Inhibitors (-) in [Bacillus] caldovelox: Dideoxynucleoside 5'-triphosphate [Sellmann 1992]
Specific activity in [Bacillus] caldovelox: 20.8 µmol/min/mg [Sellmann 1992]
Molecular weight in [Bacillus] caldovelox: 95000 Da (SDS-PAGE) [Sellmann 1992]
pH optimum in [Bacillus] caldovelox: 8.8 [Sellmann 1992]
Temperature optimum in [Bacillus] caldovelox: 65-70 °C [Sellmann 1992]
Thermal stability in [Bacillus] caldovelox: 85 °C (10 min, inactivation) [Sellmann 1992]

Protein in Brassica oleracea: studied in [Naganuma 2008, Nishida 2008a, Takahashi 2008]
Substrates and products in Brassica oleracea: deoxynucleoside triphosphate + DNAn -> diphosphate + DNAn+1 [Naganuma 2008, Nishida 2008a, Takahashi 2008]
Inhibitors (-) in Brassica oleracea: not inhibited by 1-deoxyrubralactone and talaroflavone [Naganuma 2008]; DNA polymerase isozymes I and II are not inhibited by diallyl trisulfide, diallyl tetrasulfide, and diallyl pentasulfide [Nishida 2008a]; pyranicin [Takahashi 2008]
IC50 in Brassica oleracea: 0.2 mM for pyranicin (IC50 above 0.2 mM, DNA polymerase I, in 50 mM Tris-HCl (pH 7.5), 1 mM dithiothreitol, 50% (v/v) glycerol, 0.1 mM EDTA, at 37°C) [Takahashi 2008]; 0.2 mM for pyranicin (IC50 above 0.2 mM, DNA polymerase II, in 50 mM Tris-HCl (pH 7.5), 1 mM dithiothreitol, 50% (v/v) glycerol, 0.1 mM EDTA, at 37°C) [Takahashi 2008]
Names used in Brassica oleracea: DNA polymerase alpha [Naganuma 2008]; DNA polymerase beta [Naganuma 2008]; pol alpha [Naganuma 2008]; pol beta [Naganuma 2008]; DNA polymerase [Nishida 2008a, Takahashi 2008]; Pol I (isozyme) [Nishida 2008a, Takahashi 2008]; Pol II (isozyme) [Nishida 2008a, Takahashi 2008]

Protein in Deinococcus radiodurans: studied in [Leulliot 2009, Khairnar 2009]
Substrates and products in Deinococcus radiodurans: deoxynucleoside triphosphate + DNAn -> diphosphate + DNAn+1 [Leulliot 2009]; deoxynucleoside triphosphate + DNAn -> diphosphate + DNAn+1 (the enzyme shows deoxynucleotide transferase activity, short patch DNA synthesis activity on heteropolymeric DNA substrate, 5'-deoxyribose phosphate lyase activity and base excision repair function in vitro) [Khairnar 2009]
Metals and ions in Deinococcus radiodurans: Mn2+ (the polymerase activity of PolX is strongly stimulated by Mn2+) [Leulliot 2009]
Function in Deinococcus radiodurans: physiological function (involvement of deinococcal polymerase X in DNA-damage tolerance, possibly by contributing to DNA double-strand break repair and base excision repair) [Khairnar 2009]
Variants in Deinococcus radiodurans: a polX disruption mutant expressing 5'-deoxyribose phosphate lyase and a truncated polymerase domain is comparatively less sensitive to gamma-radiation at 10 kGy than a polX deletion mutant, both mutants show higher sensitivity to hydrogen peroxide [Khairnar 2009]
Crystal structure in Deinococcus radiodurans: hanging drop vapor diffusion method, using 0.1 M sodium acetate, pH 5, 0.2 M NaCl, 16% (w/v) 2-methyl-2,4-pentanedil [Leulliot 2009]
Cloning in Deinococcus radiodurans: expressed in Escherichia coli BL21(DE3) cells [Khairnar 2009]
Purification in Deinococcus radiodurans: Ni-NTA agarose column chromatography and HiTrap heparin column chromatography [Leulliot 2009]; Ni-NTA column chromatography [Khairnar 2009]
Names used in Deinococcus radiodurans: DNA polymerase [Leulliot 2009]; PolX [Leulliot 2009, Khairnar 2009]; X family DANN polymerase [Leulliot 2009]; DNA polymerase X [Khairnar 2009]

Protein in Archaeoglobus fulgidus: pol (O29753) [Chalov 2003, Chalov 2002]
Substrates and products in Archaeoglobus fulgidus: the enzyme also displays 3'5'-exonuclease activity [Chalov 2002]
Metals and ions in Archaeoglobus fulgidus: Mg2+ (maximal activity at 4-10 mM Mg2+) [Chalov 2003]
Inhibitors (-) in Archaeoglobus fulgidus: KCl (at 100 mM KCl, 98%b loss of activity) [Chalov 2003]
Variants in Archaeoglobus fulgidus: E170A (complete loss of the 3'-5'exonuclease activity) [Chalov 2003]
Subunits in Archaeoglobus fulgidus: x * 94000, SDS-PAGE [Chalov 2003, Chalov 2002]
Molecular weight in Archaeoglobus fulgidus: 94000 Da (x * 94000, SDS-PAGE) [Chalov 2003, Chalov 2002]
pH optimum in Archaeoglobus fulgidus: 6.8-7.5 [Chalov 2003]
pH range in Archaeoglobus fulgidus: 6.5-8.8 (pH 6.5: about 65% of maximal activity, pH 8.8: about 50% of maximal activity) [Chalov 2003]
Temperature optimum in Archaeoglobus fulgidus: 60-78 °C (at 25°C) [Chalov 2003]; 75 °C [Chalov 2002]
Thermal stability in Archaeoglobus fulgidus: 95 °C (t1/2: 7 min. Retains 20% of its polymerase activity after 1 h incubation in the absence of substrates) [Chalov 2003]
Names used in Archaeoglobus fulgidus: 3'5'-exonuclease [Chalov 2002]; Afu polymerase [Chalov 2002]

Protein in Alvinella pompejana: studied in [Kashiwagi 2010]
Natural substrates and products in Alvinella pompejana: deoxynucleoside triphosphate + DNAn -> diphosphate + DNAn+1 [Kashiwagi 2010]
Function in Alvinella pompejana: evolution (the enzyme belongs to the DNA polymerase Y-family, phylogenetic analysis) [Kashiwagi 2010]; the enzyme contains domains for binding ubiquitin and proliferating cell nuclear antigen [Kashiwagi 2010]; physiological function (the DNA polymerase catalyzes efficient and accurate translesion synthesis past cis-syn cyclobutane pyrimidine dimers, as well as 7,8-dihydro-8-oxoguanine and isomers of thymine glycol induced by reactive oxygen species) [Kashiwagi 2010]
pH optimum in Alvinella pompejana: 8 (assay at) [Kashiwagi 2010]
Temperature optimum in Alvinella pompejana: 37 °C (assay at) [Kashiwagi 2010]
Thermal stability in Alvinella pompejana: the enzyme shows higher thermostability [Kashiwagi 2010]
Organic solvents in Alvinella pompejana: the enzyme retains activity in the presence of a higher concentration of organic solvents [Kashiwagi 2010]
Cloning in Alvinella pompejana: DNA polymerase eta phylogenetic analysis, expression of C-terminally His6-tagged enzyme in Spodoptera frugiperda Sf9 cells using the baculovirus expression system [Kashiwagi 2010]
Purification in Alvinella pompejana: recombinant C-terminally His-tagged enzyme from Sf9 cells by anion exchange, nickel affinity, and cation exchange chromatography [Kashiwagi 2010]
Names used in Alvinella pompejana: DNA polymerase eta [Kashiwagi 2010]; Poleta [Kashiwagi 2010]; Y-family DNA polymerase eta [Kashiwagi 2010]

Protein in Toxoplasma gondii: studied in [Makioka 1993]
Natural substrates and products in Toxoplasma gondii: deoxynucleoside triphosphate + DNAn -> diphosphate + DNAn+1 [Makioka 1993]
Metals and ions in Toxoplasma gondii: K+ (stimulates at 50 mM, inhibition at higher concentrations) [Makioka 1993]; Mg2+ (required) [Makioka 1993]; Mg2+ (optimal concentration: 6 mM) [Makioka 1993]
Inhibitors (-) in Toxoplasma gondii: 2',3'-dideoxythymidine 5'-triphosphate [Makioka 1993]; K+ (optimum concentration 50 mM, inhibition at higher concentration) [Makioka 1993]; enzyme is not inhibited by cytosine-beta-D-arabinofuranoside 5'-triphosphate which is an inhibitor of alpha-polymerase, monoclonal antibodies against human DNA polymerase alpha do not bind; no inhibition by aphidicolin [Makioka 1993]; N-ethylmaleimide [Makioka 1993]; Salt (sensitive to high ionic strength) [Makioka 1993]
Source tissue in Toxoplasma gondii: tachyzoite [Makioka 1993]
Molecular weight in Toxoplasma gondii: 150000 Da (sedimentation experiments) [Makioka 1993]
pH optimum in Toxoplasma gondii: 8 [Makioka 1993]

Protein in Leishmania mexicana: studied in [Nolan 1992]
Natural substrates and products in Leishmania mexicana: deoxynucleoside triphosphate + DNAn -> diphosphate + DNAn+1 [Nolan 1992]
Metals and ions in Leishmania mexicana: Mg2+ (optimal concentration: 8 mM) [Nolan 1992]; Mn2+ (can partially replace Mg2+ in activation) [Nolan 1992]
Inhibitors (-) in Leishmania mexicana: Carbonyldiphosphonate (50% inhibition at 0.15 mM) [Nolan 1992]; no inhibition by 2',3'-dideoxythymidine 5'-triphosphate; no inhibition by aphidicolin; no inhibition by ara-CTP [Nolan 1992]; N-ethylmaleimide (50% inhibition at less than 1 mM) [Nolan 1992]; Salt (sensitive to high ionic strength) [Nolan 1992]
Specific activity in Leishmania mexicana: 0.00019 µmol/min/mg (polymerase A) [Nolan 1992]
Molecular weight in Leishmania mexicana: 145000 Da (gel filtration) [Nolan 1992]
pI in Leishmania mexicana: 7 [Nolan 1992]
Thermal stability in Leishmania mexicana: 45 °C (30 min, less than 10% of initial activity, at high and low protein concentration) [Nolan 1992]
Purification in Leishmania mexicana: DNA polymerase A [Nolan 1992]

Protein in Ignicoccus hospitalis: Igni_0062 (A8A8J4) [Seo 2014]
Metals and ions in Ignicoccus hospitalis: KCl (optimal concentration of KCl is 60 mM) [Seo 2014]; Mg2+ (strongly activated by the presence of Mg2+ at an optimum concentration of 3 mM) [Seo 2014]
Subunits in Ignicoccus hospitalis: x * 88000, SDS-PAGE [Seo 2014]
Molecular weight in Ignicoccus hospitalis: 88000 Da (x * 88000, SDS-PAGE) [Seo 2014]
pH optimum in Ignicoccus hospitalis: 7 [Seo 2014]
pH range in Ignicoccus hospitalis: 6-9 (pH 6.0: about 30% of maximal activity, pH 9.0: about 75% of maximal activity) [Seo 2014]
Temperature optimum in Ignicoccus hospitalis: 70 °C [Seo 2014]
Temperature range in Ignicoccus hospitalis: 65-80 °C (65°C: about 60% of maximal activity, 80°C: about 60% of maximal activity) [Seo 2014]
Thermal stability in Ignicoccus hospitalis: 94 °C (half-life is about 2 h) [Seo 2014]
Cloning in Ignicoccus hospitalis: highly expressed under the control of T7lac promoter of pET-28ARG in Escherichia coli BL21-CodonPlus(DE3)-RIL cells [Seo 2014]
Application in Ignicoccus hospitalis: molecular biology (optimal conditions for polymerase chain reaction are determined. Iho DNA polymerase possesses 3'->5' exonuclease activity, and the fidelity of the Iho DNA polymerase is similar to that of Pfu and Vent DNA polymerases. However, Iho DNA polymerase provides more enhanced efficiency of PCR amplification than Pfu and Vent DNA polymerases. Iho DNA polymerase can successfully amplify a 2-kb lambda DNA target with a 10/s extension time and could amplify a DNA fragment up to 8 kb lambda DNA) [Seo 2014]
Names used in Ignicoccus hospitalis: Igni_0062 (locus name) [Seo 2014]

Protein in Thermococcus kodakarensis KOD1: pol (P77933) [Wang 2015]
Metals and ions in Thermococcus kodakarensis KOD1: Mg2+ (requires a divalent cation, optimal activity is obtained with 2.0 mM MgSO4, recombinant enzyme with the nonspecific DNA-binding protein Sso7d from Sulfolobus solfataricus fused to the C-terminus) [Wang 2015]
Post-translational modification in Thermococcus kodakarensis KOD1: glycoprotein (the recombinant enzyme with the nonspecific DNA-binding protein Sso7d from Sulfolobus solfataricus fused to the C-terminus is a glycoprotein) [Wang 2015]
Variants in Thermococcus kodakarensis KOD1: the DNA coding sequence of KOD from Pyrococcus sp. KOD1 is optimized based on the codon usage bias of Pichia pastoris and synthesized by overlapping PCR, and the nonspecific DNA-binding protein Sso7d from Sulfolobus solfataricus is fused to the C-terminus of KOD. The resulting novel gene is cloned into a pHBM905A vector and introduced into Pichia pastoris GS115 for secretory expression. The yield of the target protein reaches approximately 250 mg/l after a 6 day induction with 1% (v/v) methanol in shake flasks. This yield is much higher than those of other DNA polymerases expressed heterologously in Escherichia coli. The recombinant enzyme expressed in Pichia pastoris exhibits excellent thermostability, extension rate and fidelity. When Sso7d is fused to the enzyme, a significant enhancement of processivity is achieved regardless of the starting processivity of the enzyme [Wang 2015]
pH optimum in Thermococcus kodakarensis KOD1: 8.5 (recombinant enzyme with the nonspecific DNA-binding protein Sso7d from Sulfolobus solfataricus fused to the C-terminus) [Wang 2015]
pH range in Thermococcus kodakarensis KOD1: 6.5-9 (pH 6.5: about 55% of maximal activity, pH 9.0: about 90% of maximal activity, recombinant enzyme with the nonspecific DNA-binding protein Sso7d from Sulfolobus solfataricus fused to the C-terminus) [Wang 2015]
Temperature optimum in Thermococcus kodakarensis KOD1: 70-75 °C (recombinant enzyme with the nonspecific DNA-binding protein Sso7d from Sulfolobus solfataricus fused to the C-terminus) [Wang 2015]
Temperature range in Thermococcus kodakarensis KOD1: 60-80 °C (60°C: about 45% of maximal activity, 80°C: about 50% of maximal activity, recombinant enzyme with the nonspecific DNA-binding protein Sso7d from Sulfolobus solfataricus fused to the C-terminus) [Wang 2015]
Thermal stability in Thermococcus kodakarensis KOD1: 95 °C (21 h, the enzyme retains polymerase activity) [Wang 2015]; 100 °C (11 h, recombinant enzyme with the DNA-binding protein Sso7d from Sulfolobus solfataricus fused to the C-terminus retains activity) [Wang 2015]
Cloning in Thermococcus kodakarensis KOD1: high-level expression in Pichia pastoris. The DNA coding sequence of KOD from Pyrococcus sp. KOD1 (Gene Bank: D29671) is optimized based on the codon usage bias of Pichia pastoris and synthesized by overlapping PCR, and the nonspecific DNA-binding protein Sso7d from Sulfolobus solfataricus is fused to the C-terminus of KOD. The resulting novel gene is cloned into a pHBM905A vector and introduced into Pichia pastoris GS115 for secretory expression. The yield of the target protein reaches approximately 250 mg/l after a 6 day induction with 1% (v/v) methanol in shake flasks. This yield is much higher than those of other DNA polymerases expressed heterologously in Escherichia coli. The recombinant enzyme expressed in Pichia pastoris exhibits excellent thermostability, extension rate and fidelity [Wang 2015]
Purification in Thermococcus kodakarensis KOD1: the DNA coding sequence of KOD from Pyrococcus sp. KOD1 (Gene Bank: D29671) is optimized based on the codon usage bias of Pichia pastoris and synthesized by overlapping PCR, and the nonspecific DNA-binding protein Sso7d from Sulfolobus solfataricus is fused to the C-terminus of KOD. The resulting novel gene is cloned into a pHBM905A vector and introduced into Pichia pastoris GS115 for secretory expression. The yield of the target protein reaches approximately 250 mg/l after a 6 day induction with 1% (v/v) methanol in shake flasks. This yield is much higher than those of other DNA polymerases expressed heterologously in Escherichia coli. The recombinant enzyme is purified [Wang 2015]
Names used in Thermococcus kodakarensis KOD1: RKOD DNA polymerase [Wang 2015]

Protein in Coprinopsis cinerea: studied in [Matsuda 1993]
Natural substrates and products in Coprinopsis cinerea: deoxynucleoside triphosphate + DNAn -> diphosphate + DNAn+1 (enzyme is active only in cells at meiotic prophase, in somatic cells it is in an inactive state) [Matsuda 1993]
Substrates and products in Coprinopsis cinerea: deoxynucleoside triphosphate + DNAn -> diphosphate + DNAn+1 [Matsuda 1993]
Metals and ions in Coprinopsis cinerea: Mg2+ (required) [Matsuda 1993]
Inhibitors (-) in Coprinopsis cinerea: 2',3'-dideoxythymidine 5'-triphosphate [Matsuda 1993]; aphidicolin (relatively insensitive) [Matsuda 1993]; N-ethylmaleimide (relatively insensitive) [Matsuda 1993]
Source tissue in Coprinopsis cinerea: meiotic cell (enzyme is active only in cells at meiotic prophase, in somatic cells it is in an inactive state) [Matsuda 1993]
Subunits in Coprinopsis cinerea: monomer (1 * 65000) [Matsuda 1993]
Molecular weight in Coprinopsis cinerea: 65000 Da [Matsuda 1993]
pH optimum in Coprinopsis cinerea: 7.5 [Matsuda 1993]
Purification in Coprinopsis cinerea: near homogeneity [Matsuda 1993]

Protein in Trypanosoma brucei: studied in [Scovassi 1980, Bruhn 2011]
Natural substrates and products in Trypanosoma brucei: deoxynucleoside triphosphate + DNAn -> diphosphate + DNAn+1 [Scovassi 1980]
Function in Trypanosoma brucei: malfunction (silencing of each polymerase, of mitochondrial DNA polymerases IB, IC, and ID, is lethal, resulting in kDNA loss, persistence of prereplication DNA monomers, and collapse of the mitochondrial membrane potential. Kinetics of kDNA loss during DNA polymerase silencing, overview) [Bruhn 2011]; physiological function (the parasite's single mitochondrion contains a unique catenated mitochondrial DNA network called kinetoplast DNA (kDNA) that is composed of minicircles and maxicircles. Three kDNA replication proteins (mitochondrial DNA polymerases IB, IC, and ID) are required for bloodstream form parasite viability) [Bruhn 2011]
Variants in Trypanosoma brucei: dyskinetoplastid bloodstream form parasites produced during RNAi are not viable, disruption of network-free minicircle replication precedes parasite death [Bruhn 2011]
Molecular weight in Trypanosoma brucei: 50000 Da (polymerase minor) [Scovassi 1980]; 100000 Da (polymerase major) [Scovassi 1980]
Names used in Trypanosoma brucei: kDNA replication protein [Bruhn 2011]; mitochondrial DNA polymerase [Bruhn 2011]; POLIB [Bruhn 2011]; POLIC [Bruhn 2011]; POLID [Bruhn 2011]

Protein in Canis lupus familiaris: studied in [Makarova 2008]
Natural substrates and products in Canis lupus familiaris: deoxynucleoside triphosphate + DNAn -> diphosphate + DNAn+1 [Makarova 2008]
Source tissue in Canis lupus familiaris: brain [Makarova 2008]; heart [Makarova 2008]; kidney [Makarova 2008]; liver [Makarova 2008]; lung [Makarova 2008]; ovary [Makarova 2008]; testis [Makarova 2008]
Temperature optimum in Canis lupus familiaris: 37 °C [Makarova 2008]
Names used in Canis lupus familiaris: DNA polymerase iota [Makarova 2008]; pol iota [Makarova 2008]

Protein in Coturnix coturnix: Quail [Makarova 2008]
Natural substrates and products in Coturnix coturnix: deoxynucleoside triphosphate + DNAn -> diphosphate + DNAn+1 [Makarova 2008]
Source tissue in Coturnix coturnix: brain [Makarova 2008]; heart [Makarova 2008]; kidney [Makarova 2008]; liver [Makarova 2008]; lung [Makarova 2008]; ovary [Makarova 2008]; testis [Makarova 2008]
Temperature optimum in Coturnix coturnix: 42 °C [Makarova 2008]
Names used in Coturnix coturnix: DNA polymerase iota [Makarova 2008]; pol iota [Makarova 2008]

Protein in Misgurnus fossilis: river loach [Makarova 2008]
Natural substrates and products in Misgurnus fossilis: deoxynucleoside triphosphate + DNAn -> diphosphate + DNAn+1 [Makarova 2008]
Source tissue in Misgurnus fossilis: brain [Makarova 2008]; heart [Makarova 2008]; kidney [Makarova 2008]; liver [Makarova 2008]; lung [Makarova 2008]; ovary [Makarova 2008]; testis [Makarova 2008]
Temperature optimum in Misgurnus fossilis: 37 °C [Makarova 2008]
Names used in Misgurnus fossilis: DNA polymerase iota [Makarova 2008]; pol iota [Makarova 2008]

Protein in Philothamnus punctatus: green shrub snake [Makarova 2008]
Natural substrates and products in Philothamnus punctatus: deoxynucleoside triphosphate + DNAn -> diphosphate + DNAn+1 [Makarova 2008]
Source tissue in Philothamnus punctatus: brain [Makarova 2008]; heart [Makarova 2008]; kidney [Makarova 2008]; liver [Makarova 2008]; lung [Makarova 2008]; ovary [Makarova 2008]; testis [Makarova 2008]
Temperature optimum in Philothamnus punctatus: 37 °C [Makarova 2008]
Names used in Philothamnus punctatus: DNA polymerase iota [Makarova 2008]; pol iota [Makarova 2008]

Protein in Rana temporaria: common frog [Makarova 2008]
Natural substrates and products in Rana temporaria: deoxynucleoside triphosphate + DNAn -> diphosphate + DNAn+1 [Makarova 2008]
Source tissue in Rana temporaria: brain [Makarova 2008]; heart [Makarova 2008]; kidney [Makarova 2008]; liver [Makarova 2008]; lung [Makarova 2008]; ovary [Makarova 2008]; testis [Makarova 2008]
Temperature optimum in Rana temporaria: 37 °C [Makarova 2008]
Names used in Rana temporaria: DNA polymerase iota [Makarova 2008]; pol iota [Makarova 2008]

References:
[Matsuda 1993] Matsuda, S.; Takami, K.; Sono, A.; Sakaguchi, K. A meiotic DNA polymerase from Coprinus cinereus: further purification and characterization (1993), Chromosoma, 102, 631-636.
[Makioka 1993] Makioka, A.; Stavros, B.; Ellis, J.T.; Johnson, A.M. Detection and characterization of DNA polymerase activity in Toxoplasma gondii (1993), Parasitology, 107, 135-139.
[Zhu 1994] Zhu, W.; Ito, J. Purification and characterization of PRD1 DNA polymerase (1994), Biochim. Biophys. Acta, 1219, 267-276.
[Park 1993] Park, J.H.; Kim, J.S.; Kwon, S.T.; Lee, D.S. Purification and characterization of Thermus caldophilus GK24 DNA polymerase (1993), Eur. J. Biochem., 214, 135-140.
[Nolan 1992] Nolan, L.L.; Rivera, J.H.; Khan, N.N. Isolation and partial characterization of a high-molecular-weight DNA polymerase from Leishmania mexicana (1992), Biochim. Biophys. Acta, 1120, 322-328.
[Sellmann 1992] Sellmann, E.; Schröder, K.L.; Knoblich, I.M.; Westermann, P. Purification and characterization of DNA polymerases from Bacillus species (1992), J. Bacteriol., 174, 4350-4355.
[Scovassi 1980] Scovassi, A.I.; Plevani, P.; Bertazzoni, U. Eukaryotic DNA polymerases (1980), Trends Biochem. Sci., 1980, 335-337.
[Sanders 2006] Sanders, L.H.; Rockel, A.; Lu, H.; Wozniak, D.J.; Sutton, M.D. Role of Pseudomonas aeruginosa dinB-encoded DNA polymerase IV in mutagenesis (2006), J. Bacteriol., 188, 8573-8585.
[Jarvis 2005] Jarvis, T.C.; Beaudry, A.A.; Bullard, J.M.; Janjic, N.; McHenry, C.S. Reconstitution of a minimal DNA replicase from Pseudomonas aeruginosa and stimulation by non-cognate auxiliary factors (2005), J. Biol. Chem., 280, 7890-7900.
[Naganuma 2008] Naganuma, M.; Nishida, M.; Kuramochi, K.; Sugawara, F.; Yoshida, H.; Mizushina, Y. 1-deoxyrubralactone, a novel specific inhibitor of families X and Y of eukaryotic DNA polymerases from a fungal strain derived from sea algae (2008), Bioorg. Med. Chem., 16, 2939-2944.
[Nishida 2008a] Nishida, M.; Hada, T.; Kuramochi, K.; Yoshida, H.; Yonezawa, Y.; Kuriyama, I.; Sugawara, F.; Yoshida, H.; Mizushina, Y. Diallyl sulfides: Selective inhibitors of family X DNA polymerases from garlic (Allium sativum L.) (2008), Food Chem., 108, 551-560.
[Takahashi 2008] Takahashi, S.; Yonezawa, Y.; Kubota, A.; Ogawa, N.; Maeda, K.; Koshino, H.; Nakata, T.; Yoshida, H.; Mizushina, Y. Pyranicin, a non-classical annonaceous acetogenin, is a potent inhibitor of DNA polymerase, topoisomerase and human cancer cell growth (2008), Int. J. Oncol., 32, 451-458.
[Makarova 2008] Makarova, A.V.; Tarantul, V.Z.; Gening, L.V. Evolution of DNA polymerase iota structure and function in eukaryotes (2008), Biochemistry, 73, 346-352.
[Leulliot 2009] Leulliot, N.; Cladiere, L.; Lecointe, F.; Durand, D.; Huebscher, U.; van Tilbeurgh, H. The family X DNA polymerase from Deinococcus radiodurans adopts a non-standard extended conformation (2009), J. Biol. Chem., 284, 11992-11999.
[Khairnar 2009] Khairnar, N.P.; Misra, H.S. DNA polymerase X from Deinococcus radiodurans implicated in bacterial tolerance to DNA damage is characterized as a short patch base excision repair polymerase (2009), Microbiology, 155, 3005-3014.
[Chalov 2003] Chalov, S.E.; Voronina, O.L.; Sergienko, O.N.; Lunin, V.G. Thermostable DNA-polymerase from the thermophilic archaeon microorganism Archaeoglobus fulgidus VC16 and its features (2003), Biochemistry (Moscow), 68, 301-308.
[Sandalli 2012] Sandalli, C.; Singh, K.; Modak, M.J. Characterization of catalytic carboxylate triad in non-replicative DNA polymerase III (pol E) of Geobacillus kaustophilus HTA (2012), Cell. Mol. Biol. (Noisy-le-grand), 58, 44-49.
[Chalov 2002] Chalov, S.; Voronina, O.; Sergienko, O.; Lunin, V. Thermostable DNA polymerase from the archaeon Archaeoglobus fulgidus (2002), Dokl. Biochem. Biophys., 382, 53-55.
[Bruhn 2011] Bruhn, D.F.; Sammartino, M.P.; Klingbeil, M.M. Three mitochondrial DNA polymerases are essential for kinetoplast DNA replication and survival of bloodstream form Trypanosoma brucei (2011), Eukaryot. Cell, 10, 734-743.
[Kashiwagi 2010] Kashiwagi, S.; Kuraoka, I.; Fujiwara, Y.; Hitomi, K.; Cheng, Q.J.; Fuss, J.O.; Shin, D.S.; Masutani, C.; Tainer, J.A.; Hanaoka, F.; Iwai, S. Characterization of a Y-family DNA polymerase eta from the eukaryotic thermophile Alvinella pompejana (2010), J. Nucleic Acids, 2010, 1-13.
[Seo 2014] Seo, K.J.; Cho, S.S.; Ppyun, H.W.; Youn, M.H.; Kim, S.H.; Seo, B.S.; Kwon, S.T. Characterization of a family B DNA polymerase from the hyperthermophilic crenarchaeon Ignicoccus hospitalis KIN4/I and its application to PCR (2014), Appl. Biochem. Biotechnol., 173, 108-120.
[Wang 2015] Wang, F.; Li, S.; Zhao, H.; Bian, L.; Chen, L.; Zhang, Z.; Zhong, X.; Ma, L.; Yu, X. Expression and characterization of the RKOD DNA polymerase in Pichia pastoris (2015), PLoS One, 10, e0131757.